MNXR135976: Phospholipase A2 (phosphatidylglycerol, n-C16:1) (periplasm)

Reaction: 1-Acyl-sn-glycero-3-phosphoglycerol hexadec-9-enoyl + hexadecenoate = Phosphatidylglycerol dihexadec-9-enoyl + H2O
Not balanced or not checked.
EC numbers: 3.1.1.4 (phospholipase A2)

The same reaction in each source database:
- ModelSEED rxn09162 (Phospholipase A2 (phosphatidylglycerol, n-C16:1) (periplasm); PLIPA2G161pp; Phospholipase A2 (phosphatidylglycerol, n-C16:1)): H2O + Phosphatidylglycerol dihexadec-9-enoyl = H+ + hexadecenoate + 1-Acyl-sn-glycero-3-phosphoglycerol hexadec-9-enoyl
